# 27S pre-rRNA (guanosine2922-2'-O)-methyltransferase
EC 2.1.1.167
Class: Transferases > Transferring one-carbon groups > Methyltransferases
Systematic name: S-adenosyl-L-methionine:27S pre-rRNA (guanosine2922-2'-O-)-methyltransferase
Also called: Spb1p (gene name); YCL054W (gene name)

## Reaction
- S-adenosyl-L-methionine + guanosine2922 in 27S pre-rRNA = S-adenosyl-L-homocysteine + 2'-O-methylguanosine2922 in 27S pre-rRNA

## Substrates
- S-adenosyl-L-methionine; guanosine2922 in 27S pre-rRNA

## Products
- S-adenosyl-L-homocysteine; 2'-O-methylguanosine2922 in 27S pre-rRNA

## Comment
- Spb1p is a site-specific 2'-O-ribose RNA methyltransferase that catalyses the formation of 2'-O-methylguanosine2922, a universally conserved position of the catalytic center of the ribosome that is essential for translation. 2'-O-Methylguanosine2922 is formed at a later stage of the processing, during the maturation of of the 27S pre-rRNA. In absence of snR52, Spb1p can also catalyse the formation of uridine2921 [1].

## History
- EC 2.1.1.167 created 2010

## References
- Lapeyre B and Purushothaman SK. Spb1p-directed formation of Gm2922 in the ribosome catalytic center occurs at a late processing stage. Mol Cell 16:663-9 (2004) PMID:15546625
- Bonnerot C et al. Functional redundancy of Spb1p and a snR52-dependent mechanism for the 2'-O-ribose methylation of a conserved rRNA position in yeast. Mol Cell 12:1309-15 (2003) PMID:14636587
